SOX8 (SRY-box transcription factor 8)
Homo sapiens, OmniPath curated transcription factor targets

Targets, with the resources that list them (1):
- FOXK2 (forkhead box K2): SIGNOR; PMID 32550913
